# Fgf2-Ck2 complex

Organism: Mus musculus
Source: CORUM
Purification: coimmunoprecipitation
Reference: PMID 10657989

The results suggest that FGF-2 mitogenic signal transduction pathway requires, in addition to signaling through cell surface receptors, activation of the protein kinase CK2 within the nucleus at the early G1 phase.

Subunits (2):
- Csnk2b (casein kinase 2, beta polypeptide): Casein kinase II subunit beta
- Fgf2 (fibroblast growth factor 2): Fibroblast growth factor 2

Functions: G1/S transition of mitotic cell cycle; protein phosphorylation; nucleus
